MNXR152902: N-Acetyl-D-glucosamine(anhydrous)N-Acetylmuramyl-tetrapeptide beta -1,4-N-acetylglucosaminidase

Reaction: N-acetyl-D-glucosamine + 1,6-anhydrous-N-Acetylmuramyl-tetrapeptide = an N-acetyl-D-glucosamine-(anhydrous)-N-acetylmuramoyl-tetrapeptide + H2O
Not balanced or not checked.
Compounds:
- N-acetyl-D-glucosamine (MNXM1105935; chebi:506227), C8H15NO6, charge 0, SMILES CC(=O)N[C@H]1C(O)O[C@H](CO)[C@@H](O)[C@@H]1O
- 1,6-anhydrous-N-Acetylmuramyl-tetrapeptide (MNXM737949; seedM:cpd15401), C29H46N6O15, charge -2, SMILES CC(=O)N[C@H]1CO[C@H](CO)[C@@H](O)[C@@H]1O[C@H](C)C(=O)N[C@@H](C)C(=O)N[C@H](CCC(=O)[O-])C(=O)N[C@@H](CCCC([NH3+])C(=O)[O-])C(=O)NC(C)C(=O)[O-]
- an N-acetyl-D-glucosamine-(anhydrous)-N-acetylmuramoyl-tetrapeptide (MNXM739016; metacycM:CPD0-2292), C36H57N7O18*, charge -1, SMILES [*]C([NH3+])CCC[C@H](NC(=O)CC[C@@H](NC(=O)[C@H](C)NC(=O)[C@@H](C)O[C@H]1[C@H](O[C@@H]2O[C@H](CO)[C@@H](O)[C@H](O)[C@H]2NC(C)=O)C2COC(O2)[C@@H]1NC(C)=O)C(=O)[O-])C(=O)N[C@H](C)C(=O)[O-]
- H2O (WATER; mnx:WATER), H2O, charge 0, SMILES [H]O[H]

The same reaction in each source database:
- ModelSEED rxn08078 (N-Acetyl-D-glucosamine(anhydrous)N-Acetylmuramyl-tetrapeptide beta -1,4-N-acetylglucosaminidase; AGM4PH): H2O + 2 H+ + N-Acetyl-D-glucosamine(anhydrous)N-Acetylmuramyl-tetrapeptide = N-Acetyl-D-glucosamine + 1,6-anhydrous-N-Acetylmuramyl-tetrapeptide
